Cimetidine (JP18/USP/INN)
KEGG drug D00295
Also called: Tagamet (TN)

[Properties]
  Formula: C10H16N6S
  Exact mass: 252.1157
  Mol weight: 252.34

[Efficacy]
  Anti-ulcerative, H2 receptor antagonist

[Diseases]
  Duodenal ulcer
  Gastric ulcer
  Gastroesophageal reflux disease
  Zollinger-Ellison syndrome

[Targets]
  HRH2

[Pathways of the targets]
  Calcium signaling pathway (hsa04020)
  Neuroactive ligand-receptor interaction (hsa04080)
  Gastric acid secretion (hsa04971)

[Interactions]
  CYP inhibition: CYP2D6, CYP3A4

[Class]
  Gastrointestinal agent
  DG01975  Agents for peptic ulcer
  DG01481  Histamine receptor H2 antagonist
  Metabolizing enzyme inhibitor
  DG01645  CYP2D6 inhibitor
  DG02852  CYP3A/CYP3A4 inhibitor
  DG01522  CYP3A4 inhibitor

[Classification]
  Anatomical Therapeutic Chemical (ATC) classification > A ALIMENTARY TRACT AND METABOLISM > A02 DRUGS FOR ACID RELATED DISORDERS > A02B DRUGS FOR PEPTIC ULCER AND GASTRO-OESOPHAGEAL REFLUX DISEASE (GORD) > A02BA H2-receptor antagonists > A02BA01 Cimetidine
  USP drug classification > Gastrointestinal Agents > Histamine2 (H2) Receptor Antagonists > Cimetidine
  Therapeutic category of drugs in Japan > 2  Agents affecting individual organs > 23  Digestive organ agents > 232  Peptic ulcer agents > 2325  H2 blockers
  Classification of Japanese OTC drugs > Agents for digestive organs > 09 Histamine H2 receptor blocker containing drugs
  Risk category of Japanese OTC drugs > First-class OTC drugs > Inorganic and organic chemicals > Cimetidine
  Drug groups > Gastrointestinal agent > DG01975  Agents for peptic ulcer > DG01481  Histamine receptor H2 antagonist > DG00017  Cimetidine
  Drug groups > Metabolizing enzyme inhibitor > DG01645  CYP2D6 inhibitor > DG00017  Cimetidine
  Drug groups > Metabolizing enzyme inhibitor > DG02852  CYP3A/CYP3A4 inhibitor > DG01522  CYP3A4 inhibitor > DG00017  Cimetidine
  Drug classes > Gastrointestinal agent > DG01481  Histamine receptor H2 antagonist
  Target-based classification of drugs > G Protein-coupled receptors > Rhodopsin family > Histamine > HRH2
  Drugs listed in the Japanese Pharmacopoeia > Chemicals
  Drug metabolizing enzymes and transporters [br08309.html] > Drug metabolizing enzymes
  Rx-to-OTC switch list in the USA [br08315.html]
  Rx-to-OTC switch list in Japan [br08314.html]

[Comment]
  Same as: C06952
  Therapeutic category: 2325
  ATC code: A02BA01
  Chemical structure group: DG00017
  Product (DG00017): D00295<JP/US> D03503<US>

[Cross-references]
  CAS: 51481-61-9
  PubChem: 7847361
  LigandBox: D00295
  NIKKAJI: J3.190I
